Lipid IV(A) biosynthesis in Shewanella pealeana (strain ATCC 700345 / ANG-SQ1)

Class: Glycolipid biosynthesis

Sub-pathway: lipid IV(A) from (3R)-3-hydroxytetradecanoyl-[acyl-carrier-protein] and UDP-N-acetyl-alpha-D-glucosamine
Step 2 of 6: UDP-3-O-acyl-N-acetylglucosamine deacetylase, gene lpxC (Spea_3806), UniProt A8H979, EC 3.5.1.108
  a UDP-3-O-[(3R)-3-hydroxyacyl]-N-acetyl-alpha-D-glucosamine + H2O = a UDP-3-O-[(3R)-3-hydroxyacyl]-alpha-D-glucosamine + acetate [RHEA:67816]
  Cofactors: Zn(2+)
  Evidence for the pathway: by sequence model
Step 4 of 6: UDP-2,3-diacylglucosamine hydrolase, gene lpxH (Spea_2686), UniProt A8H619, EC 3.6.1.54
  UDP-2-N,3-O-bis[(3R)-3-hydroxytetradecanoyl]-alpha-D-glucosamine + H2O = 2-N,3-O-bis[(3R)-3-hydroxytetradecanoyl]-alpha-D-glucosaminyl 1-phosphate + UMP + 2 H(+) [RHEA:25213]
  Cofactors: Mn(2+)
  Location: Cell inner membrane; Peripheral membrane protein; Cytoplasmic side
  Function: Hydrolyzes the pyrophosphate bond of UDP-2,3-diacylglucosamine to yield 2,3-diacylglucosamine 1-phosphate (lipid X) and UMP by catalyzing the attack of water at the alpha-P atom. Involved in the biosynthesis of lipid A, a phosphorylated glycolipid that anchors the lipopolysaccharide to the outer membrane of the cell.
  Evidence for the pathway: by sequence model
Step 6 of 6: Tetraacyldisaccharide 4'-kinase, gene lpxK (Spea_1771), UniProt A8H3F7, EC 2.7.1.130
  a lipid A disaccharide + ATP = a lipid IVA + ADP + H(+) [RHEA:67840]
  Evidence for the pathway: by sequence model
